Pyruvate metabolism/TCA Reactions in Synechocystis sp. PCC 6803
Subsystem of iSynCJ816, a genome-scale metabolic model of Synechocystis sp. PCC 6803. It holds 1 reaction and 1 gene.
The model file names no subsystems; reactions are grouped by the subsystem or pathway that their identifiers have in BiGG, VMH, KEGG or MetaCyc, so a group may be only a fragment of its pathway.

1. Phosphoenolpyruvate carboxylase (PEPC)
   Bicarbonate + Phosphoenolpyruvate => Oxaloacetate + Phosphate  (cytosol)
   Genes: SGL_RS11290